Flavonoid biosynthetic pathway
Functional Conservation of Plant Secondary Metabolic Enzymes  Revealed by Complementation of Arabidopsis Flavonoid Mutants with Maize  Genes. Xiaoyun Dong, et al. Plant Physiol. 2001 Sep;127(1):46-57. PMC117961, F1

Flavonoid biosynthetic pathway. Only the enzymatic steps significant for the studies presented here are indicated, with the Arabidopsis and maize genes labeled. Dihydrokaempferol (DHK), kaempferol (K), dihydroquercetin (DHQ), quercetin (Q).

Possible Homo sapiens genes, matched automatically to the figure's text: COCH, C2, LYST
